Pathway figure: metabolic pathways in cancer cells
Paper: The role of Wnt signaling pathway in tumor metabolic reprogramming. Yongzhen Mo, et al. J Cancer. 2019;10(16):3789-3797. PMC6636296, F1
Possible Homo sapiens genes, matched automatically to the figure's text: MTOR, MT-TA, CTNNB1
Possible Mus musculus genes, matched automatically to the figure's text: Mtor, mt-Ta, Ctnnb1

Caption: metabolic pathways in cancer cells. Highly proliferating cells promote glucose catabolism and glutamine catabolism by regulating key metabolic pathways, driving molecular synthesis and maintaining energy balance through molecular interactions. Cancer cells use aerobic glycolysis to produce ATP and promote pyruvate synthesis to promote glycolysis by increasing the expression of glycolytic enzymes. Tumor cells also produce macromolecules such as NADPH and 5-carbon sugar-driven nucleic acids via the pentose phosphate pathway. The citrate from the TCA cycle is exported to the cytosol and further converted to acetyl-CoA for the synthesis of lipid acids.
